Reverse Transcriptase Inhibitors
Rattus norvegicus, Comparative Toxicogenomics Database, MeSH D018894

Effects on cell and tissue processes:
- Reverse Transcriptase Inhibitors results in decreased mitochondrial ATP synthesis coupled electron transport, in Myocytes, Cardiac, Mitochondria (PMID 24591154)
- TEMPOL-H inhibits the reaction [Reverse Transcriptase Inhibitors results in decreased mitochondrial ATP synthesis coupled electron transport], in Myocytes, Cardiac, Mitochondria (PMID 24591154)
- tempol inhibits the reaction [Reverse Transcriptase Inhibitors results in decreased mitochondrial ATP synthesis coupled electron transport], in Myocytes, Cardiac, Mitochondria (PMID 24591154)
